PPT1 (Homo sapiens): relations recorded in KEGG
The pairs below are inferred automatically from reactions and complexes. Any citations are for those, not for the pair itself.

PPT1 catalyses a step that follows the step catalysed by ACOT12; AWAT2; CHAT; CPT1A; CPT1B; CPT1C; CPT2; DLAT; GCAT; GNPAT; GNPNAT1; LPCAT3; LPGAT1; MBOAT1; MBOAT7; PNPLA4; SOAT1; TAFAZZIN.
PPT1 catalyses a step that precedes the step catalysed by AACS; AASDHPPT; AWAT2; CPT1A; CPT1B; CPT1C; CPT2; DLAT; GCAT; SOAT1.